Curated chemical-gene interactions, Comparative Toxicogenomics Database
Organism: Rattus norvegicus

The compound results in decreased expression of protein:
- Camk4, Camkk1, Camkk2 (PMID 19289156)

The compound results in increased expression of protein:
- Ctnnb1, Gsk3a (PMID 16144542)
- Fos (PMID 17913375)

The compound binds to protein:
- Drd2 (PMID 7901417)

The compound results in increased expression of mRNA:
- Rgs2 (PMID 10098858)

Interactions in context:
- the compound inhibits the reaction [Dextroamphetamine results in increased expression of CALCA protein] (PMID 11398184)
- DRD2 protein affects the reaction [the compound results in increased expression of CTNNB1 protein] (PMID 16144542)
- DRD2 protein affects the reaction [the compound results in increased expression of GSK3A protein] (PMID 16144542)
- the compound binds to and results in decreased activity of DRD2 protein (PMID 15341276, 15542624, 16144542)
- [the compound binds to and results in decreased activity of DRD2 protein] which results in decreased susceptibility to Methylphenidate (PMID 11454915)
- [the compound binds to and results in decreased activity of DRD2 protein] which results in decreased susceptibility to Nicotine (PMID 1833784)
- [the compound binds to and results in decreased activity of DRD2 protein] which results in increased abundance of Dopamine (PMID 15341276)
- Saponins inhibits the reaction [the compound binds to DRD2 protein] (PMID 16251992)
- the compound binds to and results in decreased activity of DRD3 protein (PMID 15341276, 19289156)
- [the compound binds to and results in decreased activity of DRD3 protein] which results in increased abundance of Dopamine (PMID 15341276)
- the compound affects the reaction [Cocaine affects the expression of FADD protein] (PMID 18580876)
- the compound promotes the reaction [Amphetamine results in increased expression of RGS2 mRNA] (PMID 10098858)

Effects on cell and tissue processes:
- the compound results in decreased adult locomotory behavior (PMID 21752341)
- SCH 442416 inhibits the reaction [the compound results in decreased adult locomotory behavior] (PMID 21752341)
- [Dopamine co-treated with the compound] results in decreased excitatory postsynaptic potential, in Neurons (PMID 18184795)
- Dopamine promotes the reaction [the compound inhibits the reaction [Cocaine results in decreased excitatory postsynaptic potential]], in Prefrontal Cortex, Neurons (PMID 18184795)
- the compound inhibits the reaction [Cocaine results in decreased excitatory postsynaptic potential], in Prefrontal Cortex, Neurons (PMID 18184795)

Compound: Raclopride (MeSH D020891)
